Pathway figure: Genetic Mapping of QTLs Controlling Fatty Acids Provided Insights into the Genetic Control of Fatty Acid Synthesis Pathway in Peanut (Arachis hypogaea L.)
Paper: Genetic Mapping of QTLs Controlling Fatty Acids Provided Insights into the Genetic Control of Fatty Acid Synthesis Pathway in Peanut (Arachis hypogaea L.). Ming Li Wang, et al. PLoS One. 2015;10(4):e0119454. PMC4388682, Fig 7

Caption: Blue shaded boxes indicate probable negatively correlated pathway while yellow boxes indicate positively correlated pathway due to presence of mutant FAD2 genes. Action of mutant FAD2A and FAD2B in the S-population while FAD2A QTL in the T-population stops desaturation of oleic acid (C18:1) to linoleic acid (C18:2). The capital letters in parenthesis (A-D) indicate the pathway through which fatty acids are produced by acyl carrier protein (ACP) synthesis within the plastid. ACCase, Acetyl-CoA carboxylase; FAS, fatty acid synthase; KAS, ketoacyl ACP synthetase; Δ9DES, Δ9 desaturase; ACS, acyl-CoA synthetase; FAT B, palmitoyl-ACP thioesterase; FATA, stearoyl-ACP thioesterase; FAE, fatty acid elongase, FAD2, fatty acid desaturase.
